OptFlux repository model iWV1314: Oxidative phosphorylation
Organism: an organism that the file does not name
24 reactions and 79 genes.

reaction | equation | compartment | EC | gene rule | PMID
r496: NADH dehydrogenase (ubiquinone) | ubiquinone [mitochondria] + NADH_C21H29N7O14P2 [mitochondria] + 4 H(+) [mitochondria] -> NAD(+)_C21H27N7O14P2 [mitochondria] + 4 H(+) (energy metabolism) [cytosol] + ubiquinol [mitochondria] | several | 1.6.5.3 | (((((((((((((((((AO090003001115 and AO090011000782) and AO090001000553) and AO090026000229) and AO090001000661) and AO090011000578) and AO090003001313) and AO090102000645) and AO090012000402) and AO090011000502) and AO090103000199) and AO090672000005) and AO090001000459) and AO090001000300) and AO090003000400) and ZY006639) and ZY081278) and ZY083531) and ZY087692 | -
r517: Mitochondrial ADP/ATP carrier proteins | ATP_C10H16N5O13P3 [mitochondria] + H2O_H2O [mitochondria] + phosphate_H3O4P [cytosol] + H(+) (energy metabolism) [cytosol] + ADP_C10H15N5O10P2 [cytosol] -> H2O_H2O [cytosol] + ADP_C10H15N5O10P2 [mitochondria] + phosphate_H3O4P [mitochondria] + H(+) [mitochondria] + ATP_C10H16N5O13P3 [cytosol] | several | - | AO090009000405 | -
r516: V-type ATPase complex | ADP_C10H15N5O10P2 [mitochondria] + 3.87 H(+) (energy metabolism) [cytosol] + phosphate_H3O4P [mitochondria] -> ATP_C10H16N5O13P3 [mitochondria] + H2O_H2O [mitochondria] + 3.87 H(+) [mitochondria] | several | 3.6.3.14 | ((((((((((AO090102000349 and AO090038000334) and AO090026000283) and AO090120000313) and AO090120000091) and AO090003001090) and AO090012000797) and AO090026000517) and AO090038000579) and AO090038000352) and AO090012000274) and ZY036719 | -
r509: Ca2+-transporting ATPase | ATP_C10H16N5O13P3 [mitochondria] + H2O_H2O [mitochondria] + calcium [cytosol] + 3.87 H(+) [mitochondria] -> ADP_C10H15N5O10P2 [mitochondria] + 3.87 H(+) (energy metabolism) [cytosol] + phosphate_H3O4P [mitochondria] + calcium [mitochondria] | several | 3.6.3.8 | ((((AO090001000706 and AO090003000051) and AO090701000406) and AO090038000322) and AO090005000799) and AO090003000614 | -
r515: F-type ATPase complex | ADP_C10H15N5O10P2 [mitochondria] + 3.87 H(+) (energy metabolism) [cytosol] + phosphate_H3O4P [mitochondria] -> ATP_C10H16N5O13P3 [mitochondria] + H2O_H2O [mitochondria] + 3.87 H(+) [mitochondria] | several | 3.6.3.14 | (((((((((AO090005000617 and AO090005000749) and AO090005000604) and AO090026000372) and AO090010000482) and AO090701000168) and AO090206000115) and AO090010000482) and AO090003000607) and AO090023000599) and ZY036719 | -
r508: Na+-exporting ATPase | ATP_C10H16N5O13P3 [mitochondria] + H2O_H2O [mitochondria] + 3.87 H(+) [mitochondria] + sodium [cytosol] -> ADP_C10H15N5O10P2 [mitochondria] + 3.87 H(+) (energy metabolism) [cytosol] + phosphate_H3O4P [mitochondria] + sodium [mitochondria] | several | 3.6.3.7 | AO090023000590 and AO090009000591 | -
r505: Phospholipid-translocating ATPase | ATP_C10H16N5O13P3 [mitochondria] + H2O_H2O [mitochondria] + phosphatidylglycerol_C8H13O10PR2 [mitochondria] -> ADP_C10H15N5O10P2 [mitochondria] + phosphatidylglycerol_C8H13O10PR2 [cytosol] + phosphate_H3O4P [mitochondria] | several | 3.6.3.1 | ((AO090011000813 and AO090120000088) and AO090003001200) and AO090701000148 | -
r504: Phospholipid-translocating ATPase | ATP_C10H16N5O13P3 [mitochondria] + H2O_H2O [mitochondria] + phosphatidylserine_C8H12NO10PR2 [mitochondria] -> ADP_C10H15N5O10P2 [mitochondria] + phosphate_H3O4P [mitochondria] + phosphatidylserine_C8H12NO10PR2 [cytosol] | several | 3.6.3.1 | ((AO090011000813 and AO090120000088) and AO090003001200) and AO090701000148 | -
r507: Cu2+-exporting ATPase | ATP_C10H16N5O13P3 [mitochondria] + H2O_H2O [mitochondria] + 3.87 H(+) [mitochondria] + copper [cytosol] -> ADP_C10H15N5O10P2 [mitochondria] + 3.87 H(+) (energy metabolism) [cytosol] + phosphate_H3O4P [mitochondria] + copper [mitochondria] | several | 3.6.3.4 | AO090009000330 and AO090012000848 | -
r506: Phospholipid-translocating ATPase | ATP_C10H16N5O13P3 [mitochondria] + H2O_H2O [mitochondria] + phosphatidate_C5H7O8PR2 [mitochondria] -> ADP_C10H15N5O10P2 [mitochondria] + phosphate_H3O4P [mitochondria] + phosphatidate_C5H7O8PR2 [cytosol] | several | 3.6.3.1 | ((AO090011000813 and AO090120000088) and AO090003001200) and AO090701000148 | -
r501: H+-exporting ATPase | ATP_C10H16N5O13P3 [mitochondria] + H2O_H2O [mitochondria] + 3.87 H(+) [mitochondria] -> ADP_C10H15N5O10P2 [mitochondria] + 3.87 H(+) (energy metabolism) [cytosol] + phosphate_H3O4P [mitochondria] | several | 3.6.3.6 | (AO090005000842 and AO090020000403) and AO090102000565 | -
r503: Phospholipid-translocating ATPase | ATP_C10H16N5O13P3 [mitochondria] + H2O_H2O [mitochondria] + phosphatidylethanolamines_C7H12NO8PR2 [mitochondria] -> ADP_C10H15N5O10P2 [mitochondria] + phosphate_H3O4P [mitochondria] + phosphatidylethanolamines_C7H12NO8PR2 [cytosol] | several | 3.6.3.1 | ((AO090011000813 and AO090120000088) and AO090003001200) and AO090701000148 | -
r502: H+/K+-exchanging ATPase | ATP_C10H16N5O13P3 [mitochondria] + H2O_H2O [mitochondria] + 3.87 H(+) [mitochondria] + potassium [cytosol] -> ADP_C10H15N5O10P2 [mitochondria] + 3.87 H(+) (energy metabolism) [cytosol] + phosphate_H3O4P [mitochondria] + potassium [mitochondria] | several | 3.6.3.10 | AO090038000088 and AO090005000141 | -
r494: Polyphosphate kinase | 3 phosphate_H3O4P + ATP_C10H16N5O13P3 <-> ADP_C10H15N5O10P2 + 2 diphosphate_H4O7P2 | cytosol | 2.7.4.1 | ZY104986 | -
r495: Inorganic pyrophosphatase | diphosphate_H4O7P2 -> 2 phosphate_H3O4P | cytosol | 3.6.1.1 | AO090005001437 | -
r497: NADH dehydrogenase (ubiquinone) | ubiquinone [mitochondria] + NADH_C21H29N7O14P2 [cytosol] -> ubiquinol [mitochondria] + NAD(+)_C21H27N7O14P2 [cytosol] | several | 1.6.5.3 | (((((((((((((((((AO090003001115 and AO090011000782) and AO090001000553) and AO090026000229) and AO090001000661) and AO090011000578) and AO090003001313) and AO090102000645) and AO090012000402) and AO090011000502) and AO090103000199) and AO090672000005) and AO090001000459) and AO090001000300) and AO090003000400) and ZY006639) and ZY081278) and ZY083531) and ZY087692 | -
r510: NAD(P)H oxidase | oxygen + NADPH_C21H30N7O17P3 -> hydrogen peroxide_H2O2 + NADP(+)_C21H28N7O17P3 | cytosol | 1.6.3.1 | AO090003000460 | -
r511: NAD(P)H oxidase | ubiquinone [mitochondria] + NADPH_C21H30N7O17P3 [cytosol] -> ubiquinol [mitochondria] + NADP(+)_C21H28N7O17P3 [cytosol] | several | 1.6.99.6 | AO090003000460 | -
r498: NADH dehydrogenase (FAD-containing subunit) | NADH_C21H29N7O14P2 [cytosol] + FAD_C27H33N9O15P2 [mitochondria] -> FADH2_C27H35N9O15P2 [mitochondria] + NAD(+)_C21H27N7O14P2 [cytosol] | several | 1.6.99.3 | ((((((((((((((((AO090003001115 and AO090011000782) and AO090001000553) and AO090026000229) and AO090001000661) and AO090011000578) and AO090003001313) and AO090102000645) and AO090012000402) and AO090011000502) and AO090103000199) and AO090672000005) and AO090001000459) and AO090001000300) and AO090003000400) and AO090001000657) and AO090011000358) and ZY083011 | -
r512: Electron-transferring-flavoprotein dehydrogenase | ubiquinone + FADH2_C27H35N9O15P2 -> ubiquinol + FAD_C27H33N9O15P2 | mitochondria | 1.5.5.1 | AO090003000545 | -
r499: NADPH-cytochrome p-450 reductase | 2 ferricytochrome c [mitochondria] + NADPH_C21H30N7O17P3 [cytosol] -> 2 ferrocytochrome c [mitochondria] + NADP(+)_C21H28N7O17P3 [cytosol] | several | 1.6.2.4 | AO090023000520 | -
r514: Cytochrome c oxidase | 2 ferrocytochrome c [mitochondria] + 4 H(+) [mitochondria] + 0.5 oxygen [mitochondria] -> H2O_H2O [mitochondria] + 2 ferricytochrome c [mitochondria] + 4 H(+) (energy metabolism) [cytosol] | several | 1.9.3.1 | (((((AO090010000481 and AO090026000651) and AO090026000421) and ZY007107) and ZY007619) and ZY029203) and ZY029342 | -
r513: Ubiquinol-cytochrome c reductase | 2 ferricytochrome c [mitochondria] + ubiquinol [mitochondria] + 4 H(+) [mitochondria] -> ubiquinone [mitochondria] + 4 H(+) (energy metabolism) [cytosol] + 2 ferrocytochrome c [mitochondria] | several | 1.10.2.2 | (AO090010000475 and AO090102000625) and ZY007427 | -
r500: NADPH-cytochrome p-450 reductase | 2 ferricytochrome c [mitochondria] + NADPH_C21H30N7O17P3 [cytosol] -> 2 ferrocytochrome c [mitochondria] + NADP(+)_C21H28N7O17P3 [cytosol] | several | 1.6.2.4 | AO090011000910 | -